MNXR205648: reaction in the MetaNetX namespace

Reaction: 1,1-dichloroethene (MNXM5399) [side 1] = 1,1-dichloroethene (MNXM5399) [side 2]
Mass and charge balanced. Transport between compartments.
Compounds:
- 1,1-dichloroethene (MNXM5399; chebi:34031), C2H2Cl2, charge 0, SMILES C=C(Cl)Cl

The same reaction in each source database:
- VMH HMR_7125: 1,1-Dichloroethylene [extracellular] => 1,1-Dichloroethylene [cytosol]
